CAPZB (Homo sapiens): relations recorded in PhosphoSitePlus

CAPZB has its phosphorylation controlled by PIM1 [PMID 23312004, 32771000].